Left side:
- an O-acyl-(R)-carnitine [O-acyl-L-carnitine] (inside): CHEBI:75659; formula C8H14NO4R, charge 0; SMILES *C(=O)O[C@H](CC(=O)[O-])C[N+](C)(C)C
- (R)-carnitine (outside): CHEBI:16347; formula C7H15NO3, charge 0; SMILES C[N+](C)(C)C[C@H](O)CC(=O)[O-]
Right side:
- an O-acyl-(R)-carnitine [O-acyl-L-carnitine] (outside): CHEBI:75659; formula C8H14NO4R, charge 0; SMILES *C(=O)O[C@H](CC(=O)[O-])C[N+](C)(C)C
- (R)-carnitine (inside): CHEBI:16347; formula C7H15NO3, charge 0; SMILES C[N+](C)(C)C[C@H](O)CC(=O)[O-]
Reaction SMILES (left to right): *C(=O)O[C@H](CC(=O)[O-])C[N+](C)(C)C.C[N+](C)(C)C[C@H](O)CC(=O)[O-]>>*C(=O)O[C@H](CC(=O)[O-])C[N+](C)(C)C.C[N+](C)(C)C[C@H](O)CC(=O)[O-]
Status: approved, transport across a membrane, chemically balanced.

Enzymes curated in Swiss-Prot (4 proteins, 4 organisms):
- Rattus norvegicus (Rat): Slc25a20, Mitochondrial carnitine/acylcarnitine carrier protein (P97521; experimental; PMID:9731180, PMID:8305461)
- Homo sapiens (Human): SLC25A20, Mitochondrial carnitine/acylcarnitine carrier protein (O43772; curator inference; PMID:12892634, PMID:18307102, PMID:20347717)
- Macaca fascicularis (Crab-eating macaque) (Cynomolgus monkey): SLC25A20, Mitochondrial carnitine/acylcarnitine carrier protein (Q8HXY2; by similarity)
- Mus musculus (Mouse): Slc25a20, Mitochondrial carnitine/acylcarnitine carrier protein (Q9Z2Z6; by similarity)

Literature: PMID:9731180

These participants make up RHEA:49924: an O-acyl-(R)-carnitine(in) + (R)-carnitine(out) = an O-acyl-(R)-carnitine(out) + (R)-carnitine(in)
Cross-references: MetaCyc TRANS-RXN-177
General form of 4 reaction(s):
- O-acetyl-(R)-carnitine(in) + (R)-carnitine(out) = O-acetyl-(R)-carnitine(out) + (R)-carnitine(in) (RHEA:49908)
- O-propanoyl-(R)-carnitine(in) + (R)-carnitine(out) = O-propanoyl-(R)-carnitine(out) + (R)-carnitine(in) (RHEA:49912)
- O-hexadecanoyl-(R)-carnitine(in) + (R)-carnitine(out) = O-hexadecanoyl-(R)-carnitine(out) + (R)-carnitine(in) (RHEA:49916)
- O-octanoyl-(R)-carnitine(in) + (R)-carnitine(out) = O-octanoyl-(R)-carnitine(out) + (R)-carnitine(in) (RHEA:49920)
